Allura Red AC Dye
Gallus gallus, Comparative Toxicogenomics Database, MeSH C005915

Allura Red AC Dye affects the folding of protein:
- LYZ (PMID 30654033)

Interactions in context:
- Allura Red AC Dye promotes the reaction [LYZ protein binds to and results in increased polymerization of LYZ protein] (PMID 30654033)

Effects on cell and tissue processes:
- Allura Red AC Dye results in increased amyloid fibril formation (PMID 30654033)
